# Fumaricine
KEGG compound C09444

[Properties]
Formula: C21H23NO5
Exact mass: 369.1576
Mol weight: 369.41

[Classification]
Phytochemical compounds > Alkaloids > Alkaloids derived from tyrosine > Isoquinoline alkaloids

[Cross-references]
CAS: 24181-77-9
PubChem: 11635
KNApSAcK: C00001859
NIKKAJI: J17.091G
